# CHD9
Organism: Homo sapiens
Identifier: Q3L8U1
Protein name: ATP-dependent chromatin remodeler CHD9

Regulation collected from pathway and interaction resources:
- AR (Androgen receptor) regulates transcription of CHD9 [HTRIdb; PMID 20610535]
- E2F4 (Transcription factor E2F4) regulates transcription of CHD9 [HTRIdb, PAZAR, ReMap, DoRothEA confidence B; PMID 17531812]
- FOXP3 (Forkhead box protein P3) regulates transcription of CHD9 [HTRIdb; PMID 20554955]
- hsa-miR-197-5p targets the mRNA of CHD9 [miRTarBase; PMID 33049714]
- Binding partners, no direction known: ESR1 [HPRD, SPIKE; PMID 16554032, 17145710]; NR1I3 [HPRD, SPIKE; PMID 16554032, 17145710]; PPARA [HPRD, SPIKE; PMID 16554032, 17145710]

Intercellular roles and location: intracellular, transmembrane